Circulating neutrophil extracellular vesicle (NEV)-induced human renal glomerular endothelial cell activation via a matrix metalloproteinase (MMP)-dependent pathway
Human neutrophil-derived extracellular vesicles induce renal endothelial inflammation in critical illness: an ex vivo investigation. Jonny R. Stephens, et al. Br J Anaesth. 2025 Oct;135(4). PMC12674056, F5

Schematic overview of circulating neutrophil extracellular vesicle (NEV)-induced human renal glomerular endothelial cell activation via a matrix metalloproteinase (MMP)-dependent pathway. Circulating NEVs, which contain MMP-8 and MMP-9 proteins, are taken up by monocytes, which activate the p38 intracellular mitogen-activated protein kinase (MAPK) signalling pathway. Subsequently, this causes monocytes to display a proinflammatory phenotype, as demonstrated by the upregulation of cell adhesion molecules (intercellular cell adhesion molecule 1 [ICAM-1] and tissue factor (TF)), leading to tumour necrosis factor alpha (TNF) release. This secreted TNF causes significant activation of glomerular endothelial cells as measured by E-selectin and vascular cell adhesion molecule 1 (VCAM)

Candidate Homo sapiens genes, from OCR of the figure and alias matching: ICAM1, TF, TNF
